EMT3 (SGD:S000006662)
GO-CAM causal activity model. Organism: Saccharomyces cerevisiae S288C.

Annotated activities:
- EMT3 acts in translational elongation [curator inference: PMID 9023104]
- EMT3 has triplet codon-amino acid adaptor activity [match to sequence model: PMID 9023104]
Other statements:
- EMT3 (located in cytosol) [curator inference: PMID 9023104]